PAK4 (p21 protein (Cdc42/Rac)-activated kinase 4)
Signalling relations curated in SPIKE. Organism: Homo sapiens.

- Member of: PAK (family)
- Interacts with: DLST (IP) [PMID 16169070]; YWHAB (Y2H) [PMID 17145710]; YWHAG (Y2H) [PMID 15324660, 17145710, 17353931]; YWHAZ (Y2H) [PMID 15161933, 17145710, 17353931]; LRRK1 (Y2H) [PMID 17145710]; ITGB5 (IP) [PMID 16189514]; SFN [PMID 15778465]; GATAD2A (IP) [PMID 16169070]; YWHAQ (Y2H) [PMID 17145710, 17353931]; CDC42 (IP) [PMID 16189514, 17353931]